ALB (albumin)
Signalling relations curated in SPIKE. Organism: Homo sapiens.

- Upstream: ATM regulates (effect not stated) ALB by phosphorylation. Shelly
- Interacts with: SRGN (IP) [PMID 16713569]; LUC7L2 (IP) [PMID 16169070]; LRP2 (IP) [PMID 16713569]